Organism: Pasteurella multocida subsp. multocida str. Pm70
Source: RegPrecise 3
Regulator type: RNA regulatory element
Size: 2 genes in 1 operons
Method: comparative genomics reconstruction; positions are relative to the first gene's start codon

Regulated operons:
- leuA-leuB. Element: TACTTATGTTTACCA... at -204 (score 22). Genes: leuA (PM1962): 2-isopropylmalate synthase (EC 2.3.3.13); leuB (PM1961): 3-isopropylmalate dehydrogenase (EC 1.1.1.85).

Regulon: Leu_leader regulon
Biological process: Branched-chain amino acid biosynthesis
Regulator family: RF00512
Regulog: Leu_leader - Pasteurellales
